A KEGG ortholog group

## Pathways
* Viral replication (map03240)

## Functional classification
* KEGG Orthology (KO) > Brite Hierarchies > Viral protein families > Viral proteins
* Viral proteins > dsDNA viruses > Poxviridae

The ortholog described above: Poxviridae ssDNA-binding phosphoprotein
KEGG ortholog K25269
Symbol: I3L

## References
* Tseng M et al. DNA binding and aggregation properties of the vaccinia virus I3L gene product. J Biol Chem 274:21637-44 (1999) doi:10.1074/jbc.274.31.21637
